Left side:
- (Z)-3-hydroxypropyl-N-(sulfonatooxy)methanimidothioate: CHEBI:183091; formula C4H7NO5S2, charge -2; SMILES O=S(=O)([O-])O/N=C(\[S-])CCCO
Right side:
- 4-hydroxybutylnitrile: CHEBI:183092; formula C4H7NO, charge 0; SMILES N#CCCCO
- sulfur [sulfur atom]: CHEBI:26833; formula S, charge 0; SMILES [S]
- sulfate: CHEBI:16189; formula O4S, charge -2; SMILES O=S(=O)([O-])[O-]
Reaction SMILES (left to right): O=S(=O)([O-])O/N=C(\[S-])CCCO>>N#CCCCO.S.O=S(=O)([O-])[O-]
Status: approved, chemically balanced.

Literature: PMID:11752388

These participants make up RHEA:69236: (Z)-3-hydroxypropyl-N-(sulfonatooxy)methanimidothioate = 4-hydroxybutylnitrile + sulfur + sulfate
Specific form of: a (Z)-N-(sulfonatooxy)alkanimidothioate = a nitrile + sulfur + sulfate (RHEA:59956)
